Tazarotene Drug Metabolism Action Pathway (PW144906)

Organism: Homo sapiens
Category: Drug Action

Compounds and other labels in the diagram
Tazarotene